References for The Glucose-selective OprB Porin (OprB) Family (TC 1.B.19)

Adewoye, L.O. and E.A. Worobec. (2000). Identification and characterization of the gltK gene encoding a membrane-associated glucose transport protein of Pseudomonas aeruginosa. Gene 253: 323-330.
Adewoye, L.O. and E.A. Worobec. (1999). Multiple environmental factors regulate the expression of the carbohydrate-selective OprB porin of Pseudomonas aeruginosa. Can. J. Microbiol. 45: 1033-1042.
Adewoye, L.O., L. Tschetter, J. O'Neil, and E.A. Worobec. (1998). Channel specificity and secondary structure of the glucose-inducible porins of Pseudomonas spp. J. Bioenerg. Biomembr. 30: 257-267.
Bae, N., H.J. Park, H. Park, M. Kim, and S.W. Han. (2018). Deciphering the functions of the outer membrane porin OprBXo involved in virulence, motility, exopolysaccharide production, biofilm formation, and stress tolerance in Xanthomonas oryzae pv. oryzae. Mol Plant Pathol. [Epub: Ahead of Print]
Chan, Y.Y., H.S. Bian, T.M. Tan, M.E. Mattmann, G.D. Geske, J. Igarashi, T. Hatano, H. Suga, H.E. Blackwell, and K.L. Chua. (2007). Control of quorum sensing by a Burkholderia pseudomallei multidrug efflux pump. J. Bacteriol. 189: 4320-4324.
Ficarra, F.A., C. Grandellis, E.M. Galván, L. Ielpi, R. Feil, J.E. Lunn, N. Gottig, and J. Ottado. (2016). Xanthomonas citri subsp. citri requires the outer membrane porin OprB for maximal virulence and biofilm formation. Mol Plant Pathol. [Epub: Ahead of Print]
Saravolac, E.G., N.F. Taylor, R. Benz, and R.E. Hancock. (1991). Purification of glucose-inducible outer membrane protein OprB of Pseudomonas putida and reconstitution of glucose-specific pores. J. Bacteriol. 173: 4970-4976.
Shrivastava, R., B. Basu, A. Godbole, M.K. Mathew, S.K. Apte, and P.S. Phale. (2011). Repression of the glucose-inducible outer-membrane protein OprB during utilization of aromatic compounds and organic acids in Pseudomonas putida CSV86. Microbiology 157: 1531-1540.
van den Berg, B. (2012). Structural basis for outer membrane sugar uptake in pseudomonads. J. Biol. Chem. 287: 41044-41052.
Williams, S.G., J.A. Greenwood, and C.W. Jones. (1994). The effect of nutrient limitation on glycerol uptake and metabolism in continuous cultures of Pseudomonas aeruginosa. Microbiology 140: 2961-2969.
Wylie, J.L. and E.A. Worobec. (1993). Substrate specificity of the high-affinity glucose transport system of Pseudomonas aeruginosa. Can. J. Microbiol. 39: 722-725.
Wylie, J.L. and E.A. Worobec. (1994). Cloning and nucleotide sequence of the Pseudomonas aeruginosa glucose-selective OprB porin gene and distribution of OprB within the family Pseudomonadaceae. Eur. J. Biochem. 220: 505-512.